ModelSEED biochemistry: EC 2.3.1 (part 8 of 11)

1278 reactions.

rxn01180 | Malonyl-CoA:4-coumaroyl-CoA malonyltransferase (cyclizing) | 3 H+ + 3 Malonyl-CoA + 4-Coumaroyl-CoA => 4 CoA + 4 CO2 + Resveratrol | EC 2.3.1.95; KEGG R01614; MetaCyc RXN-87; also called resveratrol synthase; stilbene synthase; trihydroxystilbene synthase
rxn01432 | Palmitoyl-CoA:glycoprotein N-palmitoyltransferase | Palmitoyl-CoA + Glycoprotein <=> CoA + N-Palmitoylglycoprotein | EC 2.3.1.96; KEGG R01952; not balanced as written (MI:C:-2/H:-3/O:-1/R:1)
rxn19865 | glycoprotein N-palmitoyltransferase | Palmitoyl-CoA + Glycoproteins <=> H2O + CoA + N-palmitoylglycoproteins | EC 2.3.1.96; MetaCyc GLYCOPROTEIN-N-PALMITOYLTRANSFERASE-RXN; also called mucus glycoprotein fatty acyltransferase; palmitoyl-CoA:glycoprotein N-palmitoyltransferase; not balanced as written (MI:C:2/H:9/R:-1)
rxn06549 | Tetradecanoyl-CoA:glycylpeptide N-tetradecanoyltransferase | Myristoyl-CoA + Glycylpeptide <=> CoA + H+ + N-Tetradecanoylglycylpeptide | EC 2.3.1.97; KEGG R03992; MetaCyc 2.3.1.97-RXN; BiGG GLPT, NMT1; also called Glycylpeptide N-tetradecanoyltransferase; glycylpeptide N-tetradecanoyltransferase; myristoyl-CoA-protein N-myristoyltransferase; myristoyl-coenzyme A:protein N-myristoyl transferase
rxn37915 | 2.3.1.97-RXN.n | Myristoyl-CoA + Glycylpeptide <=> CoA + H+ + N-Tetradecanoylglycylpeptide | EC 2.3.1.97; KEGG R03992; MetaCyc 2.3.1.97-RXN; BiGG GLPT, NMT1; also called Glycylpeptide N-tetradecanoyltransferase; Tetradecanoyl-CoA:glycylpeptide N-tetradecanoyltransferase; glycylpeptide N-tetradecanoyltransferase; myristoyl-CoA-protein N-myristoyltransferase; obsolete duplicate of rxn06549
rxn44075 | unnamed reaction | Myristoyl-CoA + N-terminal-glycine <=> CoA + H+ + Myristoylated-Glycine-in-Proteins | EC 2.3.1.97; MetaCyc 2.3.1.97-RXN
rxn02150 | chlorogenate:D-glucarate 2-O-caffeoyltransferase | Glucarate + Chlorogenate <=> Quinate + 2-O-Caffeoylglucarate | EC 2.3.1.98; dG'0 -8.5 +/- 0.8 kcal/mol (eQuilibrator); KEGG R02998; MetaCyc 2.3.1.98-RXN; Rhea 23204, 23205, 23206, 23207; also called Chlorogenate:glucarate O-(hydroxycinnamoyl)transferase; chlorogenate-glucarate O-hydroxycinnamoyltransferase; chlorogenate:glucarate O-(hydroxycinnamoyl)transferase; chlorogenate:glucarate caffeoyltransferase
rxn01572 | Feruloyl-CoA:quinate O-(hydroxycinnamoyl)transferase | CoA + O-Feruloylquinate => Quinate + Feruloyl-CoA | EC 2.3.1.99; KEGG R02195; MetaCyc 2.3.1.99-RXN; also called hydroxycinnamoyl coenzyme A-quinate transferase; quinate O-hydroxycinnamoyltransferase
rxn06559 | Palmitoyl-CoA:myelin-proteolipid O-palmitoyltransferase | Palmitoyl-CoA + Myelin proteolipid <=> CoA + O-Palmitoyl-[myelin proteolipid] | EC 2.3.1.100; KEGG R04022
rxn17444 | palmitoyl-CoA:[myelin-proteolipid] O-palmitoyltransferase | Palmitoyl-CoA + Myelin-proteolipids <=> CoA + Palmitoyl-Myelin-proteolipids | EC 2.3.1.100; MetaCyc 2.3.1.100-RXN; also called [myelin-proteolipid] O-palmitoyltransferase; acyl-protein synthetase; myelin PLP acyltransferase; myelin-proteolipid O-palmitoyltransferase; not balanced as written (CPDFORMERROR)
rxn46911 | unnamed reaction | Palmitoyl-CoA + Myelin-proteolipids <=> CoA | EC 2.3.1.100; MetaCyc 2.3.1.100-RXN; not balanced as written (CPDFORMERROR)
rxn02431 | Formylmethanofuran:5,6,7,8-tetrahydromethanopterin 5-formyltransferase | Methanofuran + 5-Formyl-H4MPT => H+ + Formylmethanofuran + H4MPT | EC 2.3.1.101; KEGG R03390; also called 5-formyltransferase; Formylmethanofuran:5,6,7,8-tetrahydromethanopterin
rxn17445 | formylmethanofuran-tetrahydromethanopterin formyltransferase | H+ + H4MPT + Formyl-methanofurans <=> 5-Formyl-H4MPT + Methanofurans | EC 2.3.1.101; MetaCyc 2.3.1.101-RXN; also called FTR; N-formylmethanofuran(CHO-MFR):tetrahydromethanopterin(H4MPT) formyltransferase; formylmethanofuran-tetrahydromethanopterin N-formyltransferase; formylmethanofuran:5,6,7,8-tetrahydromethanopterin 5-formyltransferase
rxn44838 | unnamed reaction | H+ + H4MPT + Formyl-methanofurans <=> Methanofurans | EC 2.3.1.101; MetaCyc 2.3.1.101-RXN; not balanced as written (MI:C:-31/H:-42/N:-6/O:-17/P:-1|CI:3)
rxn02266 | Acetyl-CoA:N6-hydroxy-L-lysine 6-acetyltransferase | Acetyl-CoA + N6-Hydroxy-L-lysine <=> CoA + N6-Acetyl-N6-hydroxylysine | EC 2.3.1.102; KEGG R03168; MetaCyc N6-HYDROXYLYSINE-O-ACETYLTRANSFERASE-RXN; Rhea 22388, 22389, 22390, 22391; also called N6-hydroxylysine O-acetyltransferase; N6-hydroxylysine acetylase; N6-hydroxylysine:acetyl CoA N6-transacetylase; acetyl-CoA:6-N-hydroxy-L-lysine 6-acetyltransferase
rxn00046 | 1-O-sinapoyl-beta-D-glucose:1-O-sinapoyl-beta-D-glucose 1-O-sinapoyltransferase | 2 1-O-Sinapoyl-beta-D-glucose <=> D-Glucose + 1,2-Bis-O-sinapoyl-beta-D-glucoside | EC 2.3.1.103; KEGG R00063; MetaCyc 2.3.1.103-RXN; Rhea 22664, 22665, 22666, 22667; also called 1-O-(4-Hydroxy-3,5-dimethoxycinnamoyl)-beta-D-glucoside:1-O-(4-; 1-O-(4-hydroxy-3,5-dimethoxycinnamoyl)-beta-D-glucoside:1-O-(4-hydroxy-3,5-dimethoxycinnamoyl-beta-D-glucoside 1-O-sinapoyltransferase; hydroxy-3,5-dimethoxycinnamoyl)-beta-D-glucoside
rxn15014 | 1-O-sinapoyl-beta-D-glucose:1-O-sinapoyl-beta-D-glucose 1-O-sinapoyltransferase | 2 1-O-Sinapoyl-beta-D-glucose <=> beta-D-Glucose + 1,2-Bis-O-sinapoyl-beta-D-glucoside | EC 2.3.1.103; KEGG R00063; MetaCyc 2.3.1.103-RXN; also called 1-(hydroxycinnamoyl)-glucose:1-(hydroxycinnamoyl)-glucose hydroxycinnamoyltransferase; 1-O-(4-hydroxy-3,5-dimethoxycinnamoyl)-beta-D-glucoside:1-O-(4-hydroxy-3,5-dimethoxycinnamoyl-beta-D-glucoside 1-O-sinapoyltransferase; hydroxycinnamoylglucose-hydroxycinnamoylglucose hydroxycinnamoyltransferase; sinapoylglucose-sinapoylglucose O-sinapoyltransferase
rxn15015 | 1-O-sinapoyl-beta-D-glucose:1-O-sinapoyl-beta-D-glucose 1-O-sinapoyltransferase | 2 1-O-Sinapoyl-beta-D-glucose <=> 1,2-Bis-O-sinapoyl-beta-D-glucoside + alpha-D-Glucose | EC 2.3.1.103; KEGG R00063; also called 1-O-(4-hydroxy-3,5-dimethoxycinnamoyl)-beta-D-glucoside:1-O-(4-hydroxy-3,5-dimethoxycinnamoyl-beta-D-glucoside 1-O-sinapoyltransferase
rxn06313 | Acyl-CoA:1-O-alk-1-enyl-glycero-3-phosphocholine 2-O-acyltransferase | 1-Alkenylglycerophosphocholine + Acyl-CoA <=> CoA + Plasmenylcholine | EC 2.3.1.104, 2.3.1.25; KEGG R03109; also called 2-O-acyltransferase; Acyl-CoA:1-O-alk-1-enyl-glycero-3-phosphocholine; Acyl-CoA:1-alkenylglycerophosphocholine O-acyltransferase
rxn17448 | 1-alkenylglycerophosphocholine O-acyltransferase | 1-Alkenylglycerophosphocholine + ACYL-COA <=> CoA + PLASMENYLCHOLINE | EC 2.3.1.104, 2.3.1.25; MetaCyc 2.3.1.104-RXN, PLASMALOGEN-SYNTHASE-RXN; also called acyl-CoA:1-alkenylglycerophosphocholine O-acyltransferase
rxn06386 | Acetyl-CoA:1-alkyl-sn-glycero-3-phosphate 2-O-acetyltransferase | Acetyl-CoA + 1-Alkyl-sn-glycero-3-phosphate <=> CoA + 2-Acetyl-1-alkyl-sn-glycero-3-phosphate | EC 2.3.1.105; KEGG R03455
rxn17449 | acetyl-CoA:1-alkyl-sn-glycero-3-phosphate 2-O-acetyltransferase | Acetyl-CoA + 1-Alkyl-sn-glycerol-3-phosphates <=> CoA + 1-Alkyl-2-acetyl-sn-glycero-3-phosphates | EC 2.3.1.105; MetaCyc 2.3.1.105-RXN; also called alkylglycerophosphate 2-O-acetyltransferase; alkyllyso-GP:acetyl-CoA acetyltransferase
rxn02787 | Sinapoyl-CoA:2-hydroxymalonate O-(hydroxycinnamoyl)transferase | Sinapoyl-CoA + Tartronic acid <=> CoA + Sinapoyltartronate | EC 2.3.1.106; dG'0 -0.3 +/- 0.6 kcal/mol (eQuilibrator); KEGG R03965; MetaCyc 2.3.1.106-RXN; Rhea 10952, 10953, 10954, 10955; also called hydroxycinnamoyl-coenzyme-A:tartronate hydroxycinnamoyltransferase; tartronate O-hydroxycinnamoyltransferase; tartronate sinapoyltransferase
rxn02311 | Acetyl-CoA:17-O-deacetylvindoline 17-O-acetyltransferase | Acetyl-CoA + Deacetylvindoline <=> CoA + Vindoline | EC 2.3.1.107; KEGG R03230; MetaCyc 2.3.1.107-RXN; Rhea 24496, 24497, 24498, 24499; also called 17-O-deacetylvindoline O-acetyltransferase; 17-O-deacetylvindoline-17-O-acetyltransferase; DAT; acetyl-CoA-17-O-deacetylvindoline 17-O-acetyltransferase
rxn06616 | Acetyl-CoA:alpha-tubulin-L-lysine N(epsilon)-acetyltransferase | Acetyl-CoA + alpha-Tubulin L-lysine <=> CoA + H+ + alpha-Tubulin N6-acetyl-L-lysine | EC 2.3.1.108; KEGG R04192
rxn27398 | tubulin N-acetyltransferase | Acetyl-CoA + Tubulin-L-Lysine <=> CoA + H+ + Tubulin-acetyl-L-lysine | EC 2.3.1.108; MetaCyc TUBULIN-N-ACETYLTRANSFERASE-RXN; also called TAT; acetyl-CoA:[alpha-tubulin]-L-lysine 6-N-acetyltransferase; acetyl-CoA:[alpha-tubulin]-L-lysine N6-acetyltransferase; acetyl-CoA:alpha-tubulin-L-lysine N-acetyltransferase
rxn00601 | succinyl-CoA:L-arginine N2-succinyltransferase | L-Arginine + Succinyl-CoA => CoA + H+ + N2-Succinyl-L-arginine | EC 2.3.1.109; KEGG R00832; MetaCyc ARGININE-N-SUCCINYLTRANSFERASE-RXN; BiGG AST; Rhea 15185, 15186, 15187, 15188; also called AOST; Arginine succinyltransferase; AstA; arginine N-succinyltransferase
rxn24306 | ornithine N-succinyltransferase | Ornithine + Succinyl-CoA <=> CoA + H+ + N2-Succinyl-L-ornithine | EC 2.3.1.109; MetaCyc RXN-7561; Rhea 65020, 65021, 65022, 65023
rxn32653 | succinyl-CoA:L-arginine N2-succinyltransferase | L-Arginine + Succinyl-CoA => CoA + H+ + N2-Succinyl-L-arginine | EC 2.3.1.109; KEGG R00832; MetaCyc ARGININE-N-SUCCINYLTRANSFERASE-RXN; BiGG AST; Rhea 15185, 15186, 15187, 15188; also called AOST; Arginine succinyltransferase; AstA; arginine N-succinyltransferase; obsolete duplicate of rxn00601, rxn32654, rxn33032
rxn32654 | succinyl-CoA:L-arginine N2-succinyltransferase | L-Arginine + Succinyl-CoA => CoA + H+ + N2-Succinyl-L-arginine | EC 2.3.1.109; KEGG R00832; MetaCyc ARGININE-N-SUCCINYLTRANSFERASE-RXN; BiGG AST; Rhea 15185, 15186, 15187, 15188; also called AOST; Arginine succinyltransferase; AstA; arginine N-succinyltransferase; obsolete duplicate of rxn00601, rxn32653, rxn33032
rxn33032 | succinyl-CoA:L-arginine N2-succinyltransferase | L-Arginine + Succinyl-CoA => CoA + H+ + N2-Succinyl-L-arginine | EC 2.3.1.109; KEGG R00832; MetaCyc ARGININE-N-SUCCINYLTRANSFERASE-RXN; BiGG AST; Rhea 15185, 15186, 15187, 15188; also called AOST; Arginine succinyltransferase; AstA; arginine N-succinyltransferase; obsolete duplicate of rxn00601, rxn32653, rxn32654
rxn01718 | Feruloyl-CoA:tyramine N-(hydroxycinnamoyl)transferase | Feruloyl-CoA + Tyramine <=> CoA + H+ + N-Feruloyltyramine | EC 2.3.1.110; dG'0 -5.4 +/- 0.6 kcal/mol (eQuilibrator); KEGG R02385; MetaCyc TYRAMINE-N-FERULOYLTRANSFERASE-RXN; Rhea 19685, 19686, 19687, 19688; also called feruloyl-CoA tyramine N-feruloyl-CoA transferase; feruloyltyramine synthase; tyramine N-feruloyl-CoA transferase; tyramine N-feruloyltransferase
rxn25098 | RXN-8713.c | Tyramine + Cinnamoyl-CoA <=> CoA + H+ + cinnamoyltyramine | EC 2.3.1.110; dG'0 -6.7 +/- 0.5 kcal/mol (eQuilibrator); MetaCyc RXN-8713
rxn25099 | RXN-8714.c | Sinapoyl-CoA + Tyramine <=> CoA + H+ + sinapoyltyramine | EC 2.3.1.110; dG'0 -5.3 +/- 0.6 kcal/mol (eQuilibrator); MetaCyc RXN-8714
rxn25100 | RXN-8715.c | 4-Coumaroyl-CoA + Tyramine <=> CoA + H+ + p-coumaroyltyramine | EC 2.3.1.110; dG'0 -5.3 +/- 0.6 kcal/mol (eQuilibrator); MetaCyc RXN-8715
rxn06877 | Acyl-CoA:methylmalonyl-CoA C-acyltransferase (decarboxylating, | NADPH [inside] + Methylmalonyl-CoA [inside] + Acyl-CoA [outside] <=> NADP [outside] + CoA [outside] + CO2 [inside] + Multi-methyl-branched acyl-CoA [outside] | EC 2.3.1.111; also called oxoacyl- and enoyl-reducing); not balanced as written (MI:C:1/H:4/O:-1|CI:2)
rxn15528 | Acyl-CoA:methylmalonyl-CoA C-acyltransferase (decarboxylating, oxoacyl- and enoyl-reducing) | NADPH + 4 H+ + Methylmalonyl-CoA + Acyl-CoA <=> H2O + NADP + CoA + CO2 + Multi-methyl-branched acyl-CoA | EC 2.3.1.111; KEGG R05189; not balanced as written (MI:C:1/H:2|CI:-2)
rxn15529 | Acyl-CoA:methylmalonyl-CoA C-acyltransferase (decarboxylating, oxoacyl- and enoyl-reducing) | NADPH + 4 H+ + L-methylmalonyl-CoA + Acyl-CoA <=> H2O + NADP + CoA + CO2 + Multi-methyl-branched acyl-CoA | EC 2.3.1.111; KEGG R05189; not balanced as written (MI:C:1/H:2|CI:-2)
rxn20218 | mycocerosic acid synthase | 2 NADPH + 2 H+ + L-methylmalonyl-CoA + ACYL-COA <=> 2 NADP + CoA + CO2 + CPD-432 | EC 2.3.1.111; MetaCyc MYCOCEROSATE-SYNTHASE-RXN; also called acyl-CoA:methylmalonyl-CoA C-acyltransferase (decarboxylating, oxoacyl- and enoyl-reducing); mycocerosate synthase; not balanced as written (MI:C:1/H:1/O:-1|CI:1)
rxn41034 | unnamed reaction | 8 NADPH + 12 H+ + 4 D-methylmalonyl-CoA + Long-Chain-Acyl-ACPs <=> 4 H2O + 8 NADP + 4 CoA + 4 CO2 + Tetramethylated-mycocerosyl-MAS | EC 2.3.1.111; MetaCyc MYCOCEROSATE-SYNTHASE-RXN
rxn01798 | Malonyl-CoA:D-tryptophan N-malonyltransferase | Malonyl-CoA + D-Tryptophan <=> CoA + H+ + N2-Malonyl-D-tryptophan | EC 2.3.1.112; dG'0 -4.2 +/- 0.6 kcal/mol (eQuilibrator); KEGG R02482; MetaCyc D-TRYPTOPHAN-N-MALONYLTRANSFERASE-RXN; Rhea 23320, 23321, 23322, 23323; also called D-tryptophan N-malonyltransferase
rxn47417 | unnamed reaction | CoA + H+ => Malonyl-CoA + D-Tryptophan | EC 2.3.1.112; MetaCyc D-TRYPTOPHAN-N-MALONYLTRANSFERASE-RXN; not balanced as written (MI:C:-14/H:-12/N:-2/O:-5|CI:2)
rxn00730 | Malonyl-CoA:anthranilate N-malonyltransferase | Malonyl-CoA + Anthranilate <=> CoA + N-Malonylanthranilate | EC 2.3.1.113; KEGG R00989; MetaCyc ANTHRANILATE-N-MALONYLTRANSFERASE-RXN; Rhea 17557, 17558, 17559, 17560; also called anthranilate N-malonyltransferase
rxn02843 | Malonyl-CoA:3,4-dichloroaniline N-malonyltransferase | Malonyl-CoA + 3,4-Dichloroaniline <=> CoA + N-(3,4-Dichlorophenyl)-malonamate | EC 2.3.1.114; KEGG R04050; MetaCyc 2.3.1.114-RXN; Rhea 21060, 21061, 21062, 21063; also called 3,4-dichloroaniline N-malonyltransferase
rxn03165 | malonyl-CoA:flavone-7-O-beta-D-glucoside 6''-O-malonyltransferase | Malonyl-CoA + Apiin => CoA + H+ + Malonylapiin | EC 2.3.1.115; KEGG R04618
rxn04611 | malonyl-CoA:isoflavone-7-O-beta-D-glucoside 6''-O-malonyltransferase | Malonyl-CoA + Biochanin A-beta-D-glucoside => CoA + H+ + Biochanin A 7-O-(6-O-malonyl-beta-D-glucoside) | EC 2.3.1.115; KEGG R06796; MetaCyc 2.3.1.115-RXN, RXN-4703; Rhea 15581, 15582, 15583, 15584; also called MAT-7; flavone (flavonol) 7-O-glycoside malonyltransferase; flavone/flavonol 7-O-beta-D-glucoside malonyltransferase; isoflavone-7-O-beta-glucoside 6''-O-malonyltransferase
rxn04636 | malonyl-CoA:flavone-7-O-beta-D-glucoside 6''-O-malonyltransferase | Malonyl-CoA + Cosmetin <=> CoA + Apigenin 7-(6''-malonylglucoside) | EC 2.3.1.115; dG'0 -0.6 +/- 0.6 kcal/mol (eQuilibrator); KEGG R06821; MetaCyc RXN-9700; Rhea 67348, 67349, 67350, 67351
rxn07533 | malonyl-CoA:isoflavone-7-O-beta-D-glucoside 6''-O-malonyltransferase | Malonyl-CoA + Glycitin <=> CoA + Malonylglycitin | EC 2.3.1.115; dG'0 0.7 +/- 0.6 kcal/mol (eQuilibrator); KEGG R07719; also called malonyl-CoA:isoflavone-7-O-beta-D-glucoside 6"-O-malonyltransferase
rxn07535 | malonyl-CoA:isoflavone-7-O-beta-D-glucoside 6''-O-malonyltransferase | Malonyl-CoA + Daidzin <=> CoA + Malonyldaidzin | EC 2.3.1.115; dG'0 0.7 +/- 0.6 kcal/mol (eQuilibrator); KEGG R07721; MetaCyc RXN-3585; also called malonyl-CoA:isoflavone-7-O-beta-D-glucoside 6"-O-malonyltransferase
rxn07545 | malonyl-CoA:isoflavone-7-O-beta-D-glucoside 6''-O-malonyltransferase | Malonyl-CoA + Ononin <=> CoA + Formononetin 7-O-glucoside-6''-O-malonate | EC 2.3.1.115; dG'0 0.7 +/- 0.6 kcal/mol (eQuilibrator); KEGG R07731; also called malonyl-CoA:isoflavone-7-O-beta-D-glucoside 6"-O-malonyltransferase
rxn07555 | malonyl-CoA:pterocarpan-7-O-beta-D-glucoside 6''-O-malonyltransferase | Malonyl-CoA + (-)-Medicocarpin <=> CoA + Medicarpin 3-O-glucoside-6'-malonate | EC 2.3.1.115; dG'0 0.7 +/- 0.6 kcal/mol (eQuilibrator); KEGG R07741; MetaCyc RXN-4204; also called malonyl-CoA:pterocarpan-7-O-beta-D-glucoside 6"-O-malonyltransferase
rxn07568 | malonyl-CoA:pterocarpan-7-O-beta-D-glucoside 6''-O-malonyltransferase | Malonyl-CoA + Trifolirhizin <=> CoA + (-)-Maackiain-3-O-glucosyl-6''-O-malonate | EC 2.3.1.115; dG'0 0.7 +/- 0.6 kcal/mol (eQuilibrator); KEGG R07754; also called malonyl-CoA:pterocarpan-7-O-beta-D-glucoside 6"-O-malonyltransferase
rxn07571 | malonyl-CoA:isoflavone-7-O-beta-D-glucoside 6''-O-malonyltransferase | Malonyl-CoA + Genistin <=> CoA + Malonylgenistin | EC 2.3.1.115; KEGG R07757; also called malonyl-CoA:isoflavone-7-O-beta-D-glucoside 6"-O-malonyltransferase
rxn23862 | RXN-3583.c | H2O + ATP + Malonyl-CoA + genistin => CoA + PPi + AMP + Malonylgenistin | EC 2.3.1.115; MetaCyc RXN-3583
rxn23864 | RXN-3585.c | H2O + ATP + Malonyl-CoA + Daidzin <=> CoA + PPi + AMP + H+ + Malonyldaidzin | EC 2.3.1.115; dG'0 -9.1 +/- 0.6 kcal/mol (eQuilibrator); MetaCyc RXN-3585
rxn23896 | RXN-4204.c | H2O + ATP + Malonyl-CoA + (-)-Medicocarpin <=> CoA + PPi + AMP + H+ + Medicarpin 3-O-glucoside-6'-malonate | EC 2.3.1.115; dG'0 -9.1 +/- 0.6 kcal/mol (eQuilibrator); MetaCyc RXN-4204
rxn23929 | RXN-4320.c | H2O + ATP + Malonyl-CoA + Trifolirhizin <=> CoA + PPi + AMP + H+ + (-)-maackiain-3-O-glucoside-6''-malonate | EC 2.3.1.115; dG'0 -9.1 +/- 0.6 kcal/mol (eQuilibrator); MetaCyc RXN-4320
rxn23973 | RXN-4703.c | H2O + ATP + Malonyl-CoA + Biochanin A-beta-D-glucoside => CoA + PPi + AMP + 2 H+ + Biochanin A 7-O-(6-O-malonyl-beta-D-glucoside) | EC 2.3.1.115; MetaCyc RXN-4703
rxn24008 | RXN-4762.c | H2O + ATP + Malonyl-CoA + Ononin <=> CoA + PPi + AMP + H+ + formononetin-7-O-glucoside-6''-malonate | EC 2.3.1.115; dG'0 -9.1 +/- 0.6 kcal/mol (eQuilibrator); MetaCyc RXN-4762
rxn03027 | Malonyl-CoA:flavonol-3-O-beta-D-glucoside malonyltransferase | Malonyl-CoA + Flavonol 3-O-D-glucoside <=> CoA + Flavonol 3-O-(6-O-malonyl-beta-D-glucoside) | EC 2.3.1.116; dG'0 0.7 +/- 0.6 kcal/mol (eQuilibrator); KEGG R04356
rxn04612 | malonyl-CoA:flavonol-3-O-beta-D-glucoside 6''-O-malonyltransferase | Malonyl-CoA + Isotrifoliin <=> CoA + Quercetin 3-O-malonylglucoside | EC 2.3.1.116; dG'0 -1.6 +/- 0.6 kcal/mol (eQuilibrator); KEGG R06797
rxn17450 | flavonol 3-O-glucoside malonyltransferase | Malonyl-CoA + Flavonol-3-O-B-D-Glucosides <=> CoA + Flavonol-3-O-6-O-Malonyl-B-D-Glu | EC 2.3.1.116; MetaCyc 2.3.1.116-RXN; Rhea 20085, 20086, 20087, 20088; also called MAT-3; flavonol-3-O-beta-glucoside O-malonyltransferase; malonyl-CoA:flavonol-3-O-beta-D-glucoside 6''-O-malonyltransferase; malonyl-coenzyme A:flavonol-3-O-glucoside malonyltransferase
rxn03031 | Succinyl-CoA:2,3,4,5-tetrahydropyridine-2,6-dicarboxylate N-succinyltransferase | H2O + Succinyl-CoA + tetrahydrodipicolinate <=> CoA + N-Succinyl-L-2-amino-6-oxopimelate | EC 2.3.1.117; KEGG R04365; MetaCyc TETHYDPICSUCC-RXN; BiGG THDPS; Rhea 17325, 17326, 17327, 17328; also called 2,3,4,5-tetrahydropyridine-2,6-dicarboxylate N-succinyltransferase; 2,3,4,5-tetrahydropyridine-2-carboxylate n-succinyltransferase; N-succinyltransferase; Succinyl-CoA:2,3,4,5-tetrahydropyridine-2,6-dicarboxylate
rxn02825 | Acetyl-CoA:N-hydroxyarylamine O-acetyltransferase | Acetyl-CoA + N-Hydroxyarylamine <=> CoA + N-Acetoxyarylamine | EC 2.3.1.118; KEGG R08386
rxn08034 | acetyl-CoA:anthranilate acetyltransferase | Acetyl-CoA + Anthranilate <=> CoA + N-Acetylanthranilate | EC 2.3.1.118; dG'0 -7.1 +/- 0.8 kcal/mol (eQuilibrator); BiGG ACANTHAT; Rhea 28550, 28551, 28552, 28553
rxn11588 | Acetyl-CoA:N-hydroxyarylamine O-acetyltransferase | Acetyl-CoA + N-Hydroxyarylamine => CoA + N-(Acetyloxy)benzenamine | EC 2.3.1.118; KEGG R04024
rxn17451 | N-hydroxy-2-aminofluorene-O-acetyltransferase | Acetyl-CoA + N-Hydroxy-Arylamines <=> CoA + N-Acetoxy-Arylamines | EC 2.3.1.118; MetaCyc 2.3.1.118-RXN; also called N-hydroxyarylamine O-acetyltransferase; acetyl-CoA:N-hydroxyarylamine O-acetyltransferase; arylamine N-acetyltransferase; arylhydroxamate N,O-acetyltransferase
rxn01591 | Stearoyl-CoA:malonyl-CoA C-acyltransferase (decarboxylating, | 2 NAD + CO2 + Icosanoyl-CoA => 2 NADH + 2 H+ + Malonyl-CoA + strcoa | EC 2.3.1.119; also called oxoacyl- and enoyl-reducing); not balanced as written (MI:C:-21/H:-33/N:-7/O:-17/P:-3/S:-1|CI:5)
rxn01592 | Stearoyl-CoA:malonyl-CoA C-acyltransferase (decarboxylating, | 2 NADP + CO2 + Icosanoyl-CoA => 2 NADPH + 2 H+ + Malonyl-CoA + strcoa | EC 2.3.1.119; also called oxoacyl- and enoyl-reducing); not balanced as written (MI:C:-21/H:-33/N:-7/O:-17/P:-3/S:-1|CI:5)
rxn06135 | Stearoyl-CoA:malonyl-CoA C-acyltransferase (decarboxylating, oxoacyl- and enoyl-reducing) | 2 NADH + 3 H+ + Malonyl-CoA + strcoa => H2O + 2 NAD + CoA + CO2 + Icosanoyl-CoA | EC 2.3.1.119; KEGG R02223; MetaCyc ICOSANOYL-COA-SYNTHASE-RXN; also called C18-CoA elongase; acyl-CoA elongase; fatty acid elongase-(NAD); icosanoyl-CoA synthase
rxn06136 | Stearoyl-CoA:malonyl-CoA C-acyltransferase (decarboxylating, oxoacyl- and enoyl-reducing) | 2 NADPH + 3 H+ + Malonyl-CoA + strcoa => H2O + 2 NADP + CoA + CO2 + Icosanoyl-CoA | EC 2.3.1.119; KEGG R02224; MetaCyc ICOSANOYL-COA-SYNTHASE-RXN; also called C18-CoA elongase; acyl-CoA elongase; fatty acid elongase-(NADP); icosanoyl-CoA synthase
rxn19921 | icosanoyl-CoA synthase | 3 H+ + Malonyl-CoA + strcoa + 2 NADH-P-OR-NOP <=> H2O + CoA + CO2 + Icosanoyl-CoA + 2 NAD-P-OR-NOP | EC 2.3.1.119; MetaCyc ICOSANOYL-COA-SYNTHASE-RXN; also called C18-CoA elongase; acyl-CoA elongase; stearoyl-CoA elongase; stearoyl-CoA:malonyl-CoA C-acyltransferase (decarboxylating, oxoacyl- and enoyl-reducing)
rxn22043 | RXN-11675.c | 2 NADPH + 3 H+ + Malonyl-CoA + Linoleoyl-CoA => H2O + 2 NADP + CoA + CO2 + (11Z,14Z)-Icosadienoyl-CoA | EC 2.3.1.119; MetaCyc RXN-11675
rxn22044 | RXN-11676.c | 2 NADPH + 3 H+ + Malonyl-CoA + alpha-Linolenoyl-CoA => H2O + 2 NADP + CoA + CO2 + (11Z,14Z,17Z)-icosa-11,14,17-trienoyl-CoA | EC 2.3.1.119; MetaCyc RXN-11676
rxn33212 | fatty acid elongase-(NAD) | 2 NADH + 3 H+ + Malonyl-CoA + strcoa => H2O + 2 NAD + CoA + CO2 + Icosanoyl-CoA | EC 2.3.1.119; KEGG R02223; MetaCyc ICOSANOYL-COA-SYNTHASE-RXN; also called C18-CoA elongase; Stearoyl-CoA:malonyl-CoA C-acyltransferase (decarboxylating, oxoacyl- and enoyl-reducing); acyl-CoA elongase; icosanoyl-CoA synthase; obsolete duplicate of rxn06135
rxn33501 | fatty acid elongase-(NADP) | 2 NADPH + 3 H+ + Malonyl-CoA + strcoa => H2O + 2 NADP + CoA + CO2 + Icosanoyl-CoA | EC 2.3.1.119; KEGG R02224; MetaCyc ICOSANOYL-COA-SYNTHASE-RXN; also called C18-CoA elongase; Stearoyl-CoA:malonyl-CoA C-acyltransferase (decarboxylating, oxoacyl- and enoyl-reducing); acyl-CoA elongase; icosanoyl-CoA synthase; obsolete duplicate of rxn06136
rxn06686 | Acyl-CoA:1-alkenylglycerophosphoethanolamine O-acyltransferase | 1-Alkenylglycerophosphoethanolamine + Acyl-CoA <=> CoA + Plasmenylethanolamine | EC 2.3.1.121; KEGG R04413
rxn17452 | 1-alkenylglycerophosphoethanolamine O-acyltransferase | 1-Alkenylglycerophosphoethanolamines + ACYL-COA <=> CoA + Alkyl-enyl-acyl-gly-P-EtOH-amines | EC 2.3.1.121; MetaCyc 2.3.1.121-RXN; also called acyl-CoA:1-alkenylglycerophosphoethanolamine O-acyltransferase
rxn05015 | alpha,alpha'-trehalose-6-mycolate:alpha,alpha'-trehalose-6-mycolate 6'-mycolyltransferase | 2 alpha,alpha'-Trehalose 6-mycolate <=> TRHL + alpha,alpha'-Trehalose 6,6'-bismycolate | EC 2.3.1.122, EC-2.3.1.122; dG'0 -0.7 +/- 0.7 kcal/mol (eQuilibrator); KEGG R07248; Rhea 23472, 23473, 23474, 23475; also called 6'-mycolyltransferase; alpha,alpha'-trehalose 6-monomycolate:alpha,alpha'-trehalose mycolyltransferase; alpha,alpha'-trehalose-6-mycolate:alpha,alpha'-trehalose-6-mycolate; alpha,alpha-trehalose-6-mycolate:alpha,alpha-trehalose-6-mycolate 6'-mycolyltransferase
rxn06104 | Palmitoyl-CoA:dolichol O-palmitoyltransferase | Palmitoyl-CoA + Dolichol <=> CoA + Dolichyl palmitate | EC 2.3.1.123; KEGG R02138; not balanced as written (MI:C:-55/H:-88)
rxn19638 | dolichol O-acyltransferase | Palmitoyl-CoA + DOLICHOL <=> CoA + Dolichyl palmitate | EC 2.3.1.123; MetaCyc DOLICHOL-O-ACYLTRANSFERASE-RXN; also called acyl-CoA:dolichol acyltransferase; palmitoyl-CoA:dolichol O-palmitoyltransferase; not balanced as written (MI:C:-55/H:-88)
rxn06666 | Acyl-CoA:1-O-alkyl-2-acetyl-sn-glycerol O-acyltransferase | Acyl-CoA + 1-Alkyl-2-acetyl-sn-glycerol <=> CoA + 1-O-Alkyl-2-acetyl-3-acyl-sn-glycerol | EC 2.3.1.125; KEGG R04363
rxn17453 | 1-hexadecyl-2-acetylglycerol acyltransferase | 1-Alkyl-2-acetyl-sn-glycerol + ACYL-COA <=> CoA + 1-O-ALKYL-2-ACETYL-3-ACYL-SN-GLYCEROL | EC 2.3.1.125; MetaCyc 2.3.1.125-RXN; also called 1-alkyl-2-acetylglycerol O-acyltransferase; acyl-CoA:1-O-alkyl-2-acetyl-sn-glycerol O-acyltransferase; not balanced as written (MI:C:1/H:2)
rxn01430 | Caffeoyl-CoA:isocitrate 3-O-(3,4-dihydroxycinnamoyl)transferase | Isocitrate + Caffeoyl-CoA <=> CoA + 2-Caffeoylisocitrate | EC 2.3.1.126; KEGG R01946
rxn15282 | Caffeoyl-CoA:isocitrate 3-O-(3,4-dihydroxycinnamoyl)transferase | Caffeoyl-CoA + D-threo-Isocitric acid <=> CoA + 2-Caffeoylisocitrate | EC 2.3.1.126; dG'0 -1.6 +/- 0.6 kcal/mol (eQuilibrator); KEGG R01946; MetaCyc 2.3.1.126-RXN; also called isocitrate O-dihydroxycinnamoyltransferase
rxn15283 | Caffeoyl-CoA:isocitrate 3-O-(3,4-dihydroxycinnamoyl)transferase | Caffeoyl-CoA + D-erythro-Isocitric acid <=> CoA + 2-Caffeoylisocitrate | EC 2.3.1.126; dG'0 -1.6 +/- 0.6 kcal/mol (eQuilibrator); KEGG R01946
rxn00464 | Bezoyl-CoA:L-ornithine N-benzoyltransferase | Ornithine + 2 Benzoyl-CoA <=> 2 CoA + 2 H+ + L-Ornithuric acid | EC 2.3.1.127; KEGG R00664; MetaCyc ORNITHINE-N-BENZOYLTRANSFERASE-RXN; Rhea 16929, 16930, 16931, 16932; also called benzoyl-CoA:L-ornithine N-benzoyltransferase; ornithine N-acyltransferase; ornithine N-benzoyltransferase
rxn06649 | Acetyl-CoA:ribosomal-protein-L-alanine N-acetyltransferase | Acetyl-CoA + Ribosomal-protein L-alanine <=> CoA + H+ + Ribosomal-protein N-acetyl-L-alanine | EC 2.3.1.128; KEGG R04316
rxn17454 | ribosomal-protein-alanine N-acetyltransferase | Acetyl-CoA + Ribosomal-Protein-L-Alanines <=> CoA + Ribosomal-Protein-N-Acetyl-L-Alanines | EC 2.3.1.128; MetaCyc 2.3.1.128-RXN; also called acetyl-CoA:ribosomal-protein-L-alanine N-acetyltransferase; ribosomal protein S18 acetyltransferase; not balanced as written (CPDFORMERROR)
rxn06729 | (R)-3-Hydroxytetradecanoly-[acyl-carrier-protein]:UDP-N-acetyl-glucosamine 3-O-(3-hydroxytetradecanoyl)transferase | UDP-N-acetylglucosamine + H+ + HMA <=> UDP-3-O-(beta-hydroxymyristoyl)-N-acetylglucosamine + ACP | EC 2.3.1.129; KEGG R04567; MetaCyc UDPNACETYLGLUCOSAMACYLTRANS-RXN; BiGG UAGAAT; also called (R)-3-Hydroxytetradecanoly-[acyl-carrier-protein]:UDP-N-acetyl-; (R)-3-hydroxytetradecanoyl-[acyl-carrier protein]:UDP-N-acetylglucosamine 3-O-(3-hydroxytetradecanoyl)transferase; (R)-3-hydroxytetradecanoyl-[acyl-carrier-protein]:UDP-N-acetylglucosamine 3-O-(3-hydroxytetradecanoyl)transferase; UDP-N-acetylglucosamine acyltransferase; not balanced as written (CI:-2)
rxn02646 | feruloyl-CoA:galactarate O-(hydroxycinnamoyl)transferase | Feruloyl-CoA + Mucic acid <=> CoA + O-Feruloylgalactarate | EC 2.3.1.130; KEGG R03727; MetaCyc 2.3.1.130-RXN; also called galactarate O-hydroxycinnamoyltransferase; galacturate hydroxycinnamoyltransferase
rxn39415 | feruloyl-CoA:galactarate O-(hydroxycinnamoyl)transferase | Feruloyl-CoA + D-Mucic acid <=> CoA + O-Feruloylgalactarate | EC 2.3.1.130; dG'0 -0.3 +/- 0.6 kcal/mol (eQuilibrator); KEGG R03727; MetaCyc 2.3.1.130-RXN; Rhea 12997, 12998, 12999, 13000
rxn02076 | sinapoyl-CoA:D-glucarate O-sinapoyltransferase | Sinapoyl-CoA + Glucarate <=> CoA + O-Sinapoylglucarate | EC 2.3.1.131; dG'0 -0.3 +/- 0.6 kcal/mol (eQuilibrator); KEGG R02899; MetaCyc 2.3.1.131-RXN; Rhea 23308, 23309, 23310, 23311; also called Sinapoyl-CoA:glucarate O-(hydroxycinnamoyl)transferase; glucarate O-hydroxycinnamoyltransferase; sinapoyl-CoA:glucarate O-(hydroxycinnamoyl)transferase
rxn02723 | Sinapoyl-CoA:glucarolactone O-(hydroxycinnamoyl)transferase | Gluconolactone + Sinapoyl-CoA => CoA + O-Sinapoylglucarolactone | EC 2.3.1.132; KEGG R03861; not balanced as written (MI:H:-2/O:1)
rxn17455 | sinapoyl-CoA:glucarolactone O-(hydroxycinnamoyl)transferase | H+ + Sinapoyl-CoA + 1,5-glucarolactone <=> CoA + O-Sinapoylglucarolactone | EC 2.3.1.132; MetaCyc 2.3.1.132-RXN; also called glucarolactone O-hydroxycinnamoyltransferase
rxn01429 | Caffeoyl-CoA:quinate O-(3,4-dihydroxycinnamoyl)transferase | Quinate + Caffeoyl-CoA <=> CoA + Chlorogenate | EC 2.3.1.133, 2.3.1.99, 3.1.2.-; KEGG R01945; MetaCyc RXN-2622; also called Caffeoyl quinic acid:quinate hydroxycinnamoyltransferase; Caffeoyl-CoA:quinate O-(hydroxycinnamoyl)transferase; caffeoyl quinic acid:quinate hydroxycinnamoyltransferase
rxn01743 | 4-Coumaroyl-CoA:shikimate O-(hydroxycinnamoyl)transferase | 4-Coumaroyl-CoA + Shikimate <=> CoA + 4-Coumaroylshikimate | EC 2.3.1.133; KEGG R02416; MetaCyc 2.3.1.133-RXN; also called Shikimate O-hydroxycinnamoyltransferase; shikimate O-hydroxycinnamoyltransferase; shikimate hydroxycinnamoyltransferase
rxn05136 | p-coumaroyl-CoA:quinate hydroxycinnamoyltransferase | CoA + p-Coumaroyl quinic acid => 4-Coumaroyl-CoA + Quinate | EC 2.3.1.133; KEGG R07432; MetaCyc RXN-2601
rxn05137 | 5-O-caffeoylshikimic acid:shikimate hydroxycinnamoyltransferase | CoA + 5-O-Caffeoylshikimic acid <=> Caffeoyl-CoA + Shikimate | EC 2.3.1.133, 3.1.2.-; KEGG R07433
rxn31990 | p-coumaroyl-CoA:quinate hydroxycinnamoyltransferase | CoA + p-Coumaroyl quinic acid => 4-Coumaroyl-CoA + Quinate | EC 2.3.1.133; KEGG R07432; MetaCyc RXN-2601; obsolete duplicate of rxn05136, rxn31996, rxn38370
rxn31996 | p-coumaroyl-CoA:quinate hydroxycinnamoyltransferase | CoA + p-Coumaroyl quinic acid => 4-Coumaroyl-CoA + Quinate | EC 2.3.1.133; KEGG R07432; MetaCyc RXN-2601; obsolete duplicate of rxn05136, rxn31990, rxn38370
rxn32511 | 5-O-caffeoylshikimic acid:shikimate hydroxycinnamoyltransferase | CoA + 5-O-Caffeoylshikimic acid <=> Caffeoyl-CoA + Shikimate | EC 2.3.1.133, 3.1.2.-; KEGG R07433; obsolete duplicate of rxn05137, rxn32512, rxn32513
rxn32512 | 5-O-caffeoylshikimic acid:shikimate hydroxycinnamoyltransferase | CoA + 5-O-Caffeoylshikimic acid <=> Caffeoyl-CoA + Shikimate | EC 2.3.1.133, 3.1.2.-; KEGG R07433; obsolete duplicate of rxn05137, rxn32511, rxn32513
rxn32513 | 5-O-caffeoylshikimic acid:shikimate hydroxycinnamoyltransferase | CoA + 5-O-Caffeoylshikimic acid <=> Caffeoyl-CoA + Shikimate | EC 2.3.1.133, 3.1.2.-; KEGG R07433; obsolete duplicate of rxn05137, rxn32511, rxn32512
rxn32778 | Caffeoyl-CoA:quinate O-(3,4-dihydroxycinnamoyl)transferase | Quinate + Caffeoyl-CoA <=> CoA + Chlorogenate | EC 2.3.1.133, 2.3.1.99, 3.1.2.-; KEGG R01945; MetaCyc RXN-2622; also called Caffeoyl quinic acid:quinate hydroxycinnamoyltransferase; Caffeoyl-CoA:quinate O-(hydroxycinnamoyl)transferase; caffeoyl quinic acid:quinate hydroxycinnamoyltransferase; obsolete duplicate of rxn01429, rxn32780, rxn32781
rxn32780 | Caffeoyl-CoA:quinate O-(3,4-dihydroxycinnamoyl)transferase | Quinate + Caffeoyl-CoA <=> CoA + Chlorogenate | EC 2.3.1.133, 2.3.1.99, 3.1.2.-; KEGG R01945; MetaCyc RXN-2622; also called Caffeoyl quinic acid:quinate hydroxycinnamoyltransferase; Caffeoyl-CoA:quinate O-(hydroxycinnamoyl)transferase; caffeoyl quinic acid:quinate hydroxycinnamoyltransferase; obsolete duplicate of rxn01429, rxn32778, rxn32781
rxn32781 | Caffeoyl-CoA:quinate O-(3,4-dihydroxycinnamoyl)transferase | Quinate + Caffeoyl-CoA <=> CoA + Chlorogenate | EC 2.3.1.133, 2.3.1.99, 3.1.2.-; KEGG R01945; MetaCyc RXN-2622; also called Caffeoyl quinic acid:quinate hydroxycinnamoyltransferase; Caffeoyl-CoA:quinate O-(hydroxycinnamoyl)transferase; caffeoyl quinic acid:quinate hydroxycinnamoyltransferase; obsolete duplicate of rxn01429, rxn32778, rxn32780
rxn32817 | Shikimate O-hydroxycinnamoyltransferase | 4-Coumaroyl-CoA + Shikimate <=> CoA + 4-Coumaroylshikimate | EC 2.3.1.133; KEGG R02416; MetaCyc 2.3.1.133-RXN; also called 4-Coumaroyl-CoA:shikimate O-(hydroxycinnamoyl)transferase; 4-coumaroyl-CoA:shikimate O-(hydroxycinnamoyl)transferase; shikimate hydroxycinnamoyltransferase; obsolete duplicate of rxn01743, rxn32822, rxn37912
rxn32822 | Shikimate O-hydroxycinnamoyltransferase | 4-Coumaroyl-CoA + Shikimate <=> CoA + 4-Coumaroylshikimate | EC 2.3.1.133; KEGG R02416; MetaCyc 2.3.1.133-RXN; also called 4-Coumaroyl-CoA:shikimate O-(hydroxycinnamoyl)transferase; 4-coumaroyl-CoA:shikimate O-(hydroxycinnamoyl)transferase; shikimate hydroxycinnamoyltransferase; obsolete duplicate of rxn01743, rxn32817, rxn37912
rxn37912 | 2.3.1.133-RXN.n | 4-Coumaroyl-CoA + Shikimate <=> CoA + 4-Coumaroylshikimate | EC 2.3.1.133; KEGG R02416; MetaCyc 2.3.1.133-RXN; also called 4-Coumaroyl-CoA:shikimate O-(hydroxycinnamoyl)transferase; 4-coumaroyl-CoA:shikimate O-(hydroxycinnamoyl)transferase; Shikimate O-hydroxycinnamoyltransferase; shikimate O-hydroxycinnamoyltransferase; obsolete duplicate of rxn01743, rxn32817, rxn32822
rxn38370 | RXN-2601.n | CoA + p-Coumaroyl quinic acid => 4-Coumaroyl-CoA + Quinate | EC 2.3.1.133; KEGG R07432; MetaCyc RXN-2601; also called p-coumaroyl-CoA:quinate hydroxycinnamoyltransferase; obsolete duplicate of rxn05136, rxn31990, rxn31996